Regulated operon: spoVS
Species: Bacillus subtilis 168
Database: DBTBS 4.1

Genes
Genes Synonyms Direction Genome position Function COG ID
spoVS
+ 1769935..1770195 COG2359S

Operon evidence: Northern blotting (0.4 kb transcript)
Reference: Resnekov O, et al. (1995)

Promoters

Binding factor Regulation Location Absolute position Binding seq.(cis-element) Experimental evidence
SigH Promoter ND 1769772..1769813 AAAAGCAGGAATATAGCAACTCCTTAGTGAATATAGTAAAAA Resnekov O, et al. (1995): RG NB

Terminator

Terminator sequence Absolute position Position from stop codon Free energy [kcal/mol] Downstream of
ATTCTCAACCTGTTTGCGTAATGCAAACAGGTTGTTTTTCATTTATTGT
     >>>>>>>>>>>>     <<<<<<<<<<<<
1770214..1770242
19..47
-21.7
spoVS
